Organism: Homo sapiens

Complexes listed under this subunit:
- [this subunit] x4 [PDB; PDB:3b2z, PDB:2rjp]

Subunit: ADAMTS4